MNXR173508: (1S,2R)-naphthalene 1,2-oxide hydrolase

Reaction: (1S,2S)-1,2-dihydronaphthalene-1,2-diol = (1S,2R)-naphthalene 1,2-oxide + H2O
Mass and charge balanced.
Compounds:
- (1S,2S)-1,2-dihydronaphthalene-1,2-diol (MNXM13497; chebi:28809), C10H10O2, charge 0, SMILES O[C@H]1C=CC2=C(C=CC=C2)[C@@H]1O
- (1S,2R)-naphthalene 1,2-oxide (MNXM2885; chebi:34001), C10H8O, charge 0, SMILES C1=CC=C2C(=C1)C=C[C@H]1O[C@@H]21
- H2O (WATER; mnx:WATER), H2O, charge 0, SMILES [H]O[H]
EC numbers: 3.3.2.9 (microsomal epoxide hydrolase)

The same reaction in each source database:
- ModelSEED rxn15646 ((1S,2R)-naphthalene 1,2-oxide hydrolase; R07014): H2O + (1S,2R)-Naphthalene epoxide = trans-1,2-Dihydronaphthalene-1,2-diol
